Type: natural product

Targets:
- K2P1.1 [KCNK1] (inhibitor, inhibition; pIC50 5.2; human; PMID 37836658)
- KCa1.1 [KCNMA1] (activator; pEC50 6.0; human; PMID 11809993)

Ligand: magnolol